Skap1 (MGI:MGI:1925723)
Organism: Mus musculus
Type: Gene Ontology causal activity model

Annotated activities:
- Skap1 acts causally upstream of or within positive regulation of cell adhesion [PMID 17403904]
- Skap1 acts causally upstream of or within protein localization to plasma membrane [PMID 17403904]
- Skap1 has protein binding; input Fyb1 [PMID 17403904]
- Skap1 has protein binding; input Apbb1ip [PMID 17403904]
Other statements:
- Skap1 (located in cell-cell junction) [PMID 23793062]
- Skap1 (located in cytosol) [PMID 17403904]
- Skap1 (located in plasma membrane) [PMID 17403904]
- Skap1 (part of T cell receptor complex) [PMID 17403904]